Starch biosynthesis in Beta vulgaris (Sugar beet)

Class: Glycan biosynthesis

Member: Glucose-1-phosphate adenylyltransferase small subunit, chloroplastic/amyloplastic, gene AGPB1, UniProt P55232, EC 2.7.7.27
  alpha-D-glucose 1-phosphate + ATP + H(+) = ADP-alpha-D-glucose + diphosphate [RHEA:12120]
  Regulation: Activated by 3'phosphoglycerate, inhibited by orthophosphate. Allosteric regulation.
  Location: Plastid, chloroplast. Plastid, amyloplast
Member: Glucose-1-phosphate adenylyltransferase large subunit, chloroplastic/amyloplastic, gene AGPS1, UniProt P55233, EC 2.7.7.27
  alpha-D-glucose 1-phosphate + ATP + H(+) = ADP-alpha-D-glucose + diphosphate [RHEA:12120]
  Regulation: Activated by 3'phosphoglycerate, inhibited by orthophosphate. Allosteric regulation.
  Location: Plastid, chloroplast. Plastid, amyloplast
